Kinetic measurements of one enzymatic reaction
Homo sapiens: Serine endopeptidases (EC 3.4.21), KLK6 (Q92876). Source: Substrate specificity of human kallikrein 6: salt and glycosaminoglycan activation effects (PMID 16321973).
  - forward direction; recombinant; pH 7.5, 37 °C; concentration(unknown compound) 7.5e-09 to 1.5e-08 M, Km(2-Aminobenzoyl-RLRSSKQ-N-(2,4-dinitrophenyl)ethylenediamine) 3.3e-06 M, kcat 10 s^-1, concentration(2-Aminobenzoyl-RLRSSKQ-N-(2,4-dinitrophenyl)ethylenediamine) 1e-07 to 1e-05 M, kcat/Km(2-Aminobenzoyl-RLRSSKQ-N-(2,4-dinitrophenyl)ethylenediamine) 3.03e+06 M^-1 s^-1
  - forward direction; recombinant; pH 9, 37 °C; kcat 3.7 s^-1, kcat/Km(2-Aminobenzoyl-RLRSSKQ-N-(2,4-dinitrophenyl)ethylenediamine) 6.98e+05 M^-1 s^-1, concentration(unknown compound) 7.5e-09 to 1.5e-08 M, concentration(2-Aminobenzoyl-RLRSSKQ-N-(2,4-dinitrophenyl)ethylenediamine) 1e-07 to 1e-05 M, Km(2-Aminobenzoyl-RLRSSKQ-N-(2,4-dinitrophenyl)ethylenediamine) 5.3e-06 M

Reaction: H2O + 2-Aminobenzoyl-RLRSSKQ-N-(2,4-dinitrophenyl)ethylenediamine <-> SSKQ-N-(2,4-dinitrophenyl)ethylenediamine + 2-Aminobenzoyl-RLR (SABIO-RK)